MNXR136700: reaction in the MetaNetX namespace

Reaction: H(+) + O2 + NADPH + 19-hydroxyandrost-4-ene-3,17-dione = NADP(+) + 19-oxo-androst-4-ene-3,17-dione + 2 H2O
Mass and charge balanced.
Compounds:
- H(+) (MNXM1; mnx:PROTON), H, charge 1, SMILES [H+]
- O2 (MNXM735438; chebi:15379), O2, charge 0, SMILES O=O
- NADPH (MNXM738702; chebi:57783), C21H26N7O17P3, charge -4, SMILES NC(=O)C1=CN([C@@H]2O[C@H](COP(=O)([O-])OP(=O)([O-])OC[C@H]3O[C@@H](N4C=NC5=C4N=CN=C5N)[C@H](OP(=O)([O-])[O-])[C@@H]3O)[C@@H](O)[C@H]2O)C=CC1
- 19-hydroxyandrost-4-ene-3,17-dione (MNXM90384; chebi:27576), C19H26O3, charge 0, SMILES C[C@]12CC[C@H]3[C@@H](CCC4=CC(=O)CC[C@@]43CO)[C@@H]1CCC2=O
- NADP(+) (MNXM5; chebi:58349), C21H25N7O17P3, charge -3, SMILES NC(=O)C1=CC=C[N+]([C@@H]2O[C@H](COP(=O)([O-])OP(=O)([O-])OC[C@H]3O[C@@H](N4C=NC5=C4N=CN=C5N)[C@H](OP(=O)([O-])[O-])[C@@H]3O)[C@@H](O)[C@H]2O)=C1
- 19-oxo-androst-4-ene-3,17-dione (MNXM733932; chebi:799), C19H24O3, charge 0, SMILES C[C@]12CC[C@H]3[C@@H](CCC4=CC(=O)CC[C@@]43C=O)[C@@H]1CCC2=O
- H2O (WATER; mnx:WATER), H2O, charge 0, SMILES [H]O[H]

The same reaction in each source database:
- ModelSEED rxn11616: NADPH + O2 + H+ + 19-Hydroxyandrostenedione = 2 H2O + NADP + 19-Oxoandrostendione
